COMMD7 (COMM domain containing 7)
Signalling relations curated in SPIKE. Organism: Homo sapiens.

Interacts with: COMMD1 [PMID 15799966]